MNXR183004: reaction in the MetaNetX namespace

Reaction: dolichyl phosphate + (GlcN)1(Ino(acyl)-P)1(Man)2(EtN)1(P)1 = (GlcN)1(Ino(acyl)-P)1(Man)1(EtN)1(P)1 + dolichyl beta-D-mannosyl phosphate
Not balanced or not checked.
Compounds:
- dolichyl phosphate (MNXM1107957; chebi:16214), C25H45O4P, charge 0, SMILES CC(C)=CCC/C(C)=C/CC/C(C)=C/CC/C(C)=C\CCC(C)CCOP(=O)(O)O
- (GlcN)1(Ino(acyl)-P)1(Man)2(EtN)1(P)1 (MNXM174059; seedM:cpd21602)
- (GlcN)1(Ino(acyl)-P)1(Man)1(EtN)1(P)1 (MNXM174058; seedM:cpd21601)
- dolichyl beta-D-mannosyl phosphate (MNXM733595; chebi:17624), C31H55O9P, charge 0, SMILES CC(C)=CCC/C(C)=C/CC/C(C)=C/CC/C(C)=C\CCC(C)CCOP(=O)(O)O[C@@H]1O[C@H](CO)[C@@H](O)[C@H](O)[C@@H]1O

The same reaction in each source database:
- ModelSEED rxn39531: Dolichyl phosphate D-mannose + (GlcN)1(Ino(acyl)-P)1(Man)1(EtN)1(P)1 = Dolichyl phosphate + (GlcN)1(Ino(acyl)-P)1(Man)2(EtN)1(P)1
